TFIID
Type: complex
Organism: Homo sapiens
Identifier: SIGNOR-C343
Members: TAF4, TBP, TAF1, TAF6, TAF10, TAF5, TAF13, TAF11, TAF7, TAF12, TAF9, TAF3, TAF2, TAF8

Curated causal relations that act on it:
1. TAF1 (Transcription initiation factor TFIID subunit 1) is a component of TFIID (complex).
  Evidence (PMID 27096372; Homo sapiens): The general transcription factor IID (TFIID) plays a central role in the initiation of RNA polymerase II (Pol II)-dependent transcription by nucleating pre-initiation complex (PIC) assembly at the core promoter. TFIID comprises the TATA-binding protein (TBP) and 13 TBP-associated factors (TAF1-13), which specifically interact with a variety of core promoter DNA sequences.
2. TAF10 (Transcription initiation factor TFIID subunit 10) is a component of TFIID (complex).
  Evidence (PMID 27096372; Homo sapiens): The general transcription factor IID (TFIID) plays a central role in the initiation of RNA polymerase II (Pol II)-dependent transcription by nucleating pre-initiation complex (PIC) assembly at the core promoter. TFIID comprises the TATA-binding protein (TBP) and 13 TBP-associated factors (TAF1-13), which specifically interact with a variety of core promoter DNA sequences.
3. TAF11 (Transcription initiation factor TFIID subunit 11) is a component of TFIID (complex).
  Evidence (PMID 27096372; Homo sapiens): The general transcription factor IID (TFIID) plays a central role in the initiation of RNA polymerase II (Pol II)-dependent transcription by nucleating pre-initiation complex (PIC) assembly at the core promoter. TFIID comprises the TATA-binding protein (TBP) and 13 TBP-associated factors (TAF1-13), which specifically interact with a variety of core promoter DNA sequences.
4. TAF12 (Transcription initiation factor TFIID subunit 12) is a component of TFIID (complex).
  Evidence (PMID 27096372; Homo sapiens): The general transcription factor IID (TFIID) plays a central role in the initiation of RNA polymerase II (Pol II)-dependent transcription by nucleating pre-initiation complex (PIC) assembly at the core promoter. TFIID comprises the TATA-binding protein (TBP) and 13 TBP-associated factors (TAF1-13), which specifically interact with a variety of core promoter DNA sequences.
5. TAF13 (Transcription initiation factor TFIID subunit 13) is a component of TFIID (complex).
  Evidence (PMID 27096372; Homo sapiens): The general transcription factor IID (TFIID) plays a central role in the initiation of RNA polymerase II (Pol II)-dependent transcription by nucleating pre-initiation complex (PIC) assembly at the core promoter. TFIID comprises the TATA-binding protein (TBP) and 13 TBP-associated factors (TAF1-13), which specifically interact with a variety of core promoter DNA sequences.
6. TAF2 (Transcription initiation factor TFIID subunit 2) is a component of TFIID (complex).
  Evidence (PMID 27096372; Homo sapiens): The general transcription factor IID (TFIID) plays a central role in the initiation of RNA polymerase II (Pol II)-dependent transcription by nucleating pre-initiation complex (PIC) assembly at the core promoter. TFIID comprises the TATA-binding protein (TBP) and 13 TBP-associated factors (TAF1-13), which specifically interact with a variety of core promoter DNA sequences.
7. TAF3 (Transcription initiation factor TFIID subunit 3) is a component of TFIID (complex).
  Evidence (PMID 27096372; Homo sapiens): The general transcription factor IID (TFIID) plays a central role in the initiation of RNA polymerase II (Pol II)-dependent transcription by nucleating pre-initiation complex (PIC) assembly at the core promoter. TFIID comprises the TATA-binding protein (TBP) and 13 TBP-associated factors (TAF1-13), which specifically interact with a variety of core promoter DNA sequences.
8. TAF4 (Transcription initiation factor TFIID subunit 4) is a component of TFIID (complex).
  Evidence (PMID 27096372; Homo sapiens): The general transcription factor IID (TFIID) plays a central role in the initiation of RNA polymerase II (Pol II)-dependent transcription by nucleating pre-initiation complex (PIC) assembly at the core promoter. TFIID comprises the TATA-binding protein (TBP) and 13 TBP-associated factors (TAF1-13), which specifically interact with a variety of core promoter DNA sequences.
9. TAF5 (Transcription initiation factor TFIID subunit 5) is a component of TFIID (complex).
  Evidence (PMID 27096372; Homo sapiens): The general transcription factor IID (TFIID) plays a central role in the initiation of RNA polymerase II (Pol II)-dependent transcription by nucleating pre-initiation complex (PIC) assembly at the core promoter. TFIID comprises the TATA-binding protein (TBP) and 13 TBP-associated factors (TAF1-13), which specifically interact with a variety of core promoter DNA sequences.
10. TAF6 (Transcription initiation factor TFIID subunit 6) is a component of TFIID (complex).
  Evidence (PMID 27096372; Homo sapiens): The general transcription factor IID (TFIID) plays a central role in the initiation of RNA polymerase II (Pol II)-dependent transcription by nucleating pre-initiation complex (PIC) assembly at the core promoter. TFIID comprises the TATA-binding protein (TBP) and 13 TBP-associated factors (TAF1-13), which specifically interact with a variety of core promoter DNA sequences.
11. TAF7 (Transcription initiation factor TFIID subunit 7) is a component of TFIID (complex).
  Evidence (PMID 27096372; Homo sapiens): The general transcription factor IID (TFIID) plays a central role in the initiation of RNA polymerase II (Pol II)-dependent transcription by nucleating pre-initiation complex (PIC) assembly at the core promoter. TFIID comprises the TATA-binding protein (TBP) and 13 TBP-associated factors (TAF1-13), which specifically interact with a variety of core promoter DNA sequences.
12. TAF8 (Transcription initiation factor TFIID subunit 8) is a component of TFIID (complex).
  Evidence (PMID 27096372; Homo sapiens): The general transcription factor IID (TFIID) plays a central role in the initiation of RNA polymerase II (Pol II)-dependent transcription by nucleating pre-initiation complex (PIC) assembly at the core promoter. TFIID comprises the TATA-binding protein (TBP) and 13 TBP-associated factors (TAF1-13), which specifically interact with a variety of core promoter DNA sequences.
13. TAF9 (Transcription initiation factor TFIID subunit 9) is a component of TFIID (complex).
  Evidence (PMID 27096372; Homo sapiens): The general transcription factor IID (TFIID) plays a central role in the initiation of RNA polymerase II (Pol II)-dependent transcription by nucleating pre-initiation complex (PIC) assembly at the core promoter. TFIID comprises the TATA-binding protein (TBP) and 13 TBP-associated factors (TAF1-13), which specifically interact with a variety of core promoter DNA sequences.
14. TBP (TATA-box-binding protein) is a component of TFIID (complex).
  Evidence (PMID 27096372; Homo sapiens): The general transcription factor IID (TFIID) plays a central role in the initiation of RNA polymerase II (Pol II)-dependent transcription by nucleating pre-initiation complex (PIC) assembly at the core promoter. TFIID comprises the TATA-binding protein (TBP) and 13 TBP-associated factors (TAF1-13), which specifically interact with a variety of core promoter DNA sequences.